Wnt signaling pathways
LRRK2: an éminence grise of Wnt-mediated neurogenesis?. Daniel C. Berwick, et al. Front Cell Neurosci. 2013;7:82. PMC3668263, F3

Overview of Wnt signaling pathways. The three major branches of Wnt signaling – (A) the canonical, (B) planar cell polarity (PCP), (C) and Wnt-Ca2+ – pathways are illustrated. Note that in growing neurites a further branch has been reported, the so-called divergent canonical pathway, which impacts upon microtubule stability. APC, adenomatous polyposis coli; CaN, calcineurin; CK1, casein kinase 1; DAAM, dishevelled-associated activator of morphogenesis; DVL, dishevelled; FzR, frizzled receptor; GSK3, glycogen synthase kinase 3; JNK, c-Jun n-terminal kinase; LRP5/6, low-density lipoprotein receptor-related protein 5/6; NFAT, nuclear factor of activated T cells; PKC, protein kinase C; PLC, phospholipase C; ROCK, Rho-associated protein kinase.

Candidate Homo sapiens genes, from OCR of the figure and alias matching: APC, DAAM1, RHO, CTNNB1, CDC42
Candidate Mus musculus genes, from OCR of the figure and alias matching: pcp, Apc, Daam1, Rho, Ctnnb1, Cdc42
